Caption: Biosynthetic pathway for the production of Artemisinin from Artemisia annua.
Paper: Biotechnological Approaches for Production of Artemisinin, an Anti-Malarial Drug from Artemisia annua L. Jameel M. Al-Khayri, et al. Molecules. 2022 May;27(9):3040. PMC9103073, F1
Pathway figure: Biotechnological Approaches for Production of Artemisinin, an Anti-Malarial Drug from Artemisia annua L.
